Pathway: glycolysis
Organism: Meleagris gallopavo (Wild turkey)

Class: Carbohydrate degradation

Sub-pathway: pyruvate from D-glyceraldehyde 3-phosphate
Step 1 of 5: Glyceraldehyde-3-phosphate dehydrogenase, gene GAPDH, UniProt O57672, EC 1.2.1.12, 2.6.99.-
  D-glyceraldehyde 3-phosphate + phosphate + NAD(+) <=> (2R)-3-phospho-glyceroyl phosphate + NADH + H(+) [RHEA:10300]
  S-nitroso-L-cysteinyl-[GAPDH] + L-cysteinyl-[protein] => L-cysteinyl-[GAPDH] + S-nitroso-L-cysteinyl-[protein] [RHEA:66684]
  Location: Cytoplasm, cytosol. Cytoplasm, cytoskeleton. Nucleus
